Curated chemical-gene interactions, Comparative Toxicogenomics Database
Organism: Rattus norvegicus

The compound results in increased activity of protein:
- Cs (PMID 20347017)
- Mapk8 (PMID 17728140)

The compound results in decreased expression of mRNA:
- Htr1b (PMID 10861803)
- Slc6a4 (PMID 10575045)

The compound results in increased expression of mRNA:
- Arc (PMID 14580947)

The compound results in decreased activity of protein:
- Irs1 (PMID 17728140)

The compound affects the expression of mRNA:
- Slc6a4 (PMID 10575045)

Interactions in context:
- the compound affects the reaction [INS protein affects the phosphorylation of IRS1 protein] (PMID 17728140)
- pyrazolanthrone inhibits the reaction [the compound affects the reaction [INS protein affects the phosphorylation of IRS1 protein]] (PMID 17728140)
- pyrazolanthrone inhibits the reaction [the compound results in increased phosphorylation of and results in increased activity of MAPK8 protein] (PMID 17728140)

Effects on cell and tissue processes:
- the compound inhibits the reaction [Adrenal Cortex Hormones results in decreased cell population proliferation], in Lateral Ventricles (PMID 17473392)
- the compound inhibits the reaction [Corticosterone results in decreased cell population proliferation], in Dentate Gyrus (PMID 17612590)
- the compound inhibits the reaction [Corticosterone results in decreased cell population proliferation], in Ciliary Body (PMID 20529586)
- the compound results in increased cell population proliferation, in Lateral Ventricles (PMID 17473392, 20955318)
- the compound results in increased cell population proliferation, in Dentate Gyrus (PMID 17612590)
- the compound results in increased cell population proliferation, in Ciliary Body (PMID 20529586)
- the compound results in increased cell population proliferation, in Hippocampus (PMID 20955318)
- the compound results in increased positive regulation of succinate dehydrogenase activity, in Prefrontal Cortex (PMID 20347017)
- the compound results in increased positive regulation of succinate dehydrogenase activity, in Hippocampus (PMID 20347017)
- the compound results in increased positive regulation of succinate dehydrogenase activity, in Cerebral Cortex (PMID 20347017)

Compound: Paroxetine (MeSH D017374)
